Pathway figure: Hypothetical schematic implication of some of the PPAR regulatory network
Paper: Expression and Function of PPARs in Placenta. Satoru Matsuda, et al. PPAR Res. 2013;2013:256508. PMC3583145, F3
Text mining of the figure suggests these Homo sapiens genes: FOSB, NFKB1, FOS, PPARG, JUND, FOSL1, PPARA, PPARD, SIRT1, JUNB, FOSL2, JUN

Caption: A hypothetical schematic implication of some of the PPAR regulatory network. Examples of molecules known to interact with PPARs pathway in mammals are shown. Hammerheads mean inhibition. Note that some critical pathways have been omitted for clarity.
